Organism: Homo sapiens
Source: CollecTRI2
Regulator class: candidate transcription cofactor
Content: signed links from curated resources and from text mining of abstracts (ExTRI2); counts in brackets are statements of an increase or a decrease

Activated targets (65):
- FOS (Fos proto-oncogene, AP-1 transcription factor subunit): ExTRI2; PMID 31880520
- CYP19A1 (cytochrome P450 family 19 subfamily A member 1): ExTRI2; PMID 23340254
- MFN2 (mitofusin 2): ExTRI2 (2 up, 0 down); PMID 28973648, 30599259
- BCL2L11 (BCL2 like 11): ExTRI2 (9 up, 1 down); PMID 17521387, 25157229, 22898818, 34979841, 28602396, 23956326
- EPHB1 (EPH receptor B1): ExTRI2; PMID 31080405
- FN1 (fibronectin 1): ExTRI2; PMID 34925016
- ACKR2 (atypical chemokine receptor 2): ExTRI2; PMID 33409877
- CP (ceruloplasmin): ExTRI2; PMID 35663860
- SLC6A3 (solute carrier family 6 member 3): ExTRI2; PMID 30364275
- FOXO3 (forkhead box O3): ExTRI2 (2 up, 1 down); PMID 32798974, 34708398, 29654491, 30641770, 29524841, 29304479
- CASP1 (caspase 1): ExTRI2; PMID 35900429
- MYCN (MYCN proto-oncogene, bHLH transcription factor): ExTRI2; PMID 23175188
- MAP1LC3A (microtubule associated protein 1 light chain 3 alpha): ExTRI2 (2 up, 0 down); PMID 36865524
- TNF (tumor necrosis factor): ExTRI2 (3 up, 2 down); PMID 29189925, 27350577, 31471557, 32122297, 28138327, 33821324
- NUP62 (nucleoporin 62): ExTRI2; PMID 22819792
- FOXO1 (forkhead box O1): ExTRI2; PMID 32798974, 16076959
- DCTN6 (dynactin subunit 6): ExTRI2 (3 up, 1 down); PMID 23915912, 26942878
- TRPM2 (transient receptor potential cation channel subfamily M member 2): ExTRI2 (3 up, 0 down); PMID 26522013, 16565078
- IGF1 (insulin like growth factor 1): ExTRI2 (2 up, 0 down); PMID 37348672
- HRAS (HRas proto-oncogene, GTPase): ExTRI2 (2 up, 0 down); PMID 34476507, 33327875
- AKT1 (AKT serine/threonine kinase 1): ExTRI2 (8 up, 1 down); PMID 37348672, 24446434, 30111572, 37562606, 27163642
- NQO1 (NAD(P)H quinone dehydrogenase 1): ExTRI2; PMID 33897435, 29524841, 36408211, 29304479
- PRKDC (protein kinase, DNA-activated, catalytic subunit): ExTRI2 (4 up, 0 down); PMID 37395399
- CDKN1B (cyclin dependent kinase inhibitor 1B): ExTRI2 (2 up, 0 down); PMID 17521387, 15220471
- CTNNB1 (catenin beta 1): ExTRI2 (5 up, 0 down); PMID 30111572, 37192966, 32151608
- AFP (alpha fetoprotein): TRRUST, SIGNOR (3 up, 0 down); PMID 14522900
- B4GALT5 (beta-1,4-galactosyltransferase 5): ExTRI2; PMID 36082450
- MFN1 (mitofusin 1): ExTRI2; PMID 30599259
- ABCC1 (ATP binding cassette subfamily C member 1 (ABCC1 blood group)): ExTRI2 (2 up, 0 down); PMID 26647771
- MYC (MYC proto-oncogene, bHLH transcription factor): ExTRI2 (2 up, 0 down); PMID 30933885, 35441145, 23175188
- CD86 (CD86 molecule): ExTRI2; PMID 25003320
- MAP2K7 (mitogen-activated protein kinase kinase 7): ExTRI2; PMID 24469059, 34476599
- FGL1 (fibrinogen like 1): ExTRI2; PMID 37115693
- CCL17 (C-C motif chemokine ligand 17): ExTRI2 (2 up, 0 down); PMID 30668546
- MAPK8 (mitogen-activated protein kinase 8): ExTRI2; PMID 32240312
- ABCA1 (ATP binding cassette subfamily A member 1): ExTRI2; PMID 22416232
- CDH2 (cadherin 2): ExTRI2; PMID 36344502
- CXCL3 (C-X-C motif chemokine ligand 3): ExTRI2 (2 up, 0 down); PMID 25349202
- GFAP (glial fibrillary acidic protein): ExTRI2 (2 up, 0 down); PMID 38161044, 31471557
- ATR (ATR checkpoint kinase): ExTRI2; PMID 26854234
- CDK6 (cyclin dependent kinase 6): ExTRI2; PMID 26530275
- SOD2 (superoxide dismutase 2): ExTRI2 (3 up, 0 down); PMID 15220471, 28634568, 23770196
- GLS (glutaminase): ExTRI2 (3 up, 0 down); PMID 28992545, 36915976
- AURKA (aurora kinase A): ExTRI2; PMID 23175188
- VIM (vimentin): ExTRI2 (2 up, 0 down); PMID 38161044, 36344502
- CCN2 (cellular communication network factor 2): ExTRI2; PMID 38161044
- MCL1 (MCL1 apoptosis regulator, BCL2 family member): ExTRI2; PMID 37562606
- TFEB (transcription factor EB): ExTRI2; PMID 33344455
- IL6 (interleukin 6): ExTRI2 (2 up, 1 down); PMID 27350577, 24211200, 31471557
- NFATC1 (nuclear factor of activated T cells 1): ExTRI2; PMID 31880520
- CD8A (CD8 subunit alpha): ExTRI2; PMID 33061819
- CDK4 (cyclin dependent kinase 4): ExTRI2; PMID 26530275
- APOE (apolipoprotein E): ExTRI2 (3 up, 0 down); PMID 37488092
- SLC2A1 (solute carrier family 2 member 1): ExTRI2; PMID 33864084
- RELA (RELA proto-oncogene, NF-kB subunit): ExTRI2; PMID 25003320
- MMP2 (matrix metallopeptidase 2): ExTRI2; PMID 36344502
- CYP3A4 (cytochrome P450 family 3 subfamily A member 4): ExTRI2 (3 up, 0 down); PMID 34183378
- MBP (myelin basic protein): ExTRI2 (2 up, 1 down); PMID 17344398, 31020898, 21669943
- CAT (catalase): ExTRI2; PMID 23770196
- SNAI1 (snail family transcriptional repressor 1): ExTRI2 (2 up, 1 down); PMID 36344502, 25312940
- ACTA1 (actin alpha 1, skeletal muscle): ExTRI2; PMID 34925016
- PGAM2 (phosphoglycerate mutase 2): ExTRI2; PMID 24786789
- SLC40A1 (solute carrier family 40 member 1): ExTRI2; PMID 35401208
- RAC1 (Rac family small GTPase 1): ExTRI2; PMID 24362520
- MAPK1 (mitogen-activated protein kinase 1): ExTRI2; PMID 34476507

Repressed targets (94):
- KDM4A (lysine demethylase 4A): ExTRI2; PMID 25719312
- MMP9 (matrix metallopeptidase 9): ExTRI2 (1 up, 6 down); PMID 26546505, 36344502, 24866770, 24211200, 38123979
- ITGB3 (integrin subunit beta 3): ExTRI2; PMID 36453571
- VEGFA (vascular endothelial growth factor A): ExTRI2; PMID 32819605
- GSK3B (glycogen synthase kinase 3 beta): ExTRI2 (2 up, 3 down); PMID 30111572, 24204656, 29504933, 25960087, 29557214
- DUSP1 (dual specificity phosphatase 1): ExTRI2 (0 up, 2 down); PMID 32240312, 31786712
- ARRDC3 (arrestin domain containing 3): ExTRI2 (0 up, 2 down); PMID 24457910
- BMP2 (bone morphogenetic protein 2): ExTRI2 (0 up, 3 down); PMID 38142952
- CDH1 (cadherin 1): ExTRI2 (1 up, 1 down); PMID 24866770, 30401720
- TP73 (tumor protein p73): ExTRI2 (0 up, 3 down); PMID 30213795
- AKR1C1 (aldo-keto reductase family 1 member C1): ExTRI2; PMID 32104503
- UTRN (utrophin): ExTRI2 (1 up, 1 down); PMID 30599259, 28973648
- SNAI2 (snail family transcriptional repressor 2): ExTRI2 (2 up, 1 down); PMID 27783945
- BDNF (brain derived neurotrophic factor): ExTRI2; PMID 36074231
- MAP3K14 (mitogen-activated protein kinase kinase kinase 14): ExTRI2; PMID 32679047
- NOS2 (nitric oxide synthase 2): ExTRI2 (4 up, 1 down); PMID 25003320, 29145149
- S1PR1 (sphingosine-1-phosphate receptor 1): ExTRI2; PMID 37012886
- BECN1 (beclin 1): ExTRI2 (0 up, 2 down); PMID 33481678, 37519449
- NAT1 (N-acetyltransferase 1): ExTRI2 (1 up, 1 down); PMID 35153780
- CDKN1A (cyclin dependent kinase inhibitor 1A): ExTRI2, TRRUST, SIGNOR (0 up, 10 down); PMID 14522900, 30981502, 23322738, 31908891, 36289647, 25924011
- CDKN2A (cyclin dependent kinase inhibitor 2A): ExTRI2; PMID 25924011
- RIGI (RNA sensor RIG-I): ExTRI2; PMID 35805093
- PKM (pyruvate kinase M1/2): ExTRI2; PMID 27197174, 32679047
- CCL5 (C-C motif chemokine ligand 5): ExTRI2; PMID 24211200
- ARG1 (arginase 1): ExTRI2; PMID 29145149
- SHC1 (SHC adaptor protein 1): ExTRI2; PMID 37377116
- MORC2 (MORC family CW-type zinc finger 2): ExTRI2; PMID 32112098
- RRM2 (ribonucleotide reductase regulatory subunit M2): ExTRI2; PMID 34429771
- ASPSCR1 (ASPSCR1 tether for SLC2A4, UBX domain containing): ExTRI2; PMID 25561724
- CREB1 (cAMP responsive element binding protein 1): ExTRI2; PMID 36074231
- ALDOA (aldolase, fructose-bisphosphate A): ExTRI2 (0 up, 2 down); PMID 33754030
- CCR8 (C-C motif chemokine receptor 8): ExTRI2; PMID 38142852
- CASP3 (caspase 3): ExTRI2 (2 up, 2 down); PMID 24161395, 34979841, 23770196, 34601098
- IL1B (interleukin 1 beta): ExTRI2 (1 up, 2 down); PMID 24211200, 31471557, 37385228
- TP53 (tumor protein p53): ExTRI2 (0 up, 15 down); PMID 30981502, 34102645, 15749705, 18249187, 33546767, 18722353, 22998567, 30364275 and 4 more
- BAX (BCL2 associated X, apoptosis regulator): ExTRI2 (1 up, 1 down); PMID 24161395, 37519449
- ALDH1A1 (aldehyde dehydrogenase 1 family member A1): ExTRI2 (1 up, 1 down); PMID 25384215
- RUNX2 (RUNX family transcription factor 2): ExTRI2; PMID 34689576
- PLAUR (plasminogen activator, urokinase receptor): ExTRI2; PMID 38161044
- ATG4B (autophagy related 4B cysteine peptidase): ExTRI2 (1 up, 2 down); PMID 35921421, 36056541
- KRAS (KRas proto-oncogene, GTPase): ExTRI2 (0 up, 2 down); PMID 27637077, 30405152
- IL2 (interleukin 2): ExTRI2 (0 up, 2 down); PMID 35523941
- DDIT3 (DNA damage inducible transcript 3): ExTRI2; PMID 21801305
- FZD7 (frizzled class receptor 7): ExTRI2 (1 up, 5 down); PMID 35296808, 24897117
- TUBA1B (tubulin alpha 1b): ExTRI2 (0 up, 2 down); PMID 17344398, 33556638, 12620231, 23460888, 33360352
- VEGFD (vascular endothelial growth factor D): ExTRI2; PMID 32965071
- BCL2 (BCL2 apoptosis regulator): ExTRI2 (1 up, 3 down); PMID 37519449, 24161395, 37562606
- MDM2 (MDM2 proto-oncogene): ExTRI2 (1 up, 2 down); PMID 29614506, 30482390
- LIMK1 (LIM domain kinase 1): ExTRI2; PMID 29908203
- FOXP3 (forkhead box P3): ExTRI2 (1 up, 1 down); PMID 31297748, 32798974
- HMOX1 (heme oxygenase 1): ExTRI2; PMID 32819605, 29524841
- ACLY (ATP citrate lyase): ExTRI2 (0 up, 2 down); PMID 31197036, 23932781
- HNF4A (hepatocyte nuclear factor 4 alpha): ExTRI2; PMID 33636024
- FNDC5 (fibronectin type III domain containing 5): ExTRI2 (0 up, 2 down); PMID 33754067
- CD34 (CD34 molecule): ExTRI2; PMID 24438005
- PCK1 (phosphoenolpyruvate carboxykinase 1): ExTRI2 (1 up, 1 down); PMID 28992545, 21726804, 29925042, 28127057, 21726808
- HIF1A (hypoxia inducible factor 1 subunit alpha): ExTRI2; PMID 24681946
- ATF4 (activating transcription factor 4): ExTRI2; PMID 21801305
- LMO2 (LIM domain only 2): ExTRI2; PMID 31366618
- NEDD4 (NEDD4 E3 ubiquitin protein ligase): ExTRI2, TRRUST, SIGNOR (0 up, 7 down); PMID 23175188
- G6PD (glucose-6-phosphate dehydrogenase): ExTRI2 (6 up, 4 down); PMID 33864084, 34310804, 27711253, 35071051, 27586085, 24769394, 34429771
- HSP90AA1 (heat shock protein 90 alpha family class A member 1): ExTRI2; PMID 32515550
- DNM1L (dynamin 1L): ExTRI2 (0 up, 2 down); PMID 34965411
- TNFRSF10B (TNF receptor superfamily member 10b): ExTRI2; PMID 21801305
- PTGS2 (prostaglandin-endoperoxide synthase 2): ExTRI2 (3 up, 1 down); PMID 26358233, 23770196
- NTRK2 (neurotrophic receptor tyrosine kinase 2): ExTRI2; PMID 36074231
- GAP43 (growth associated protein 43): ExTRI2; PMID 32323205
- GCKR (glucokinase regulator): ExTRI2; PMID 29296001
- KRT19 (keratin 19): ExTRI2 (0 up, 4 down); PMID 24438005, 24814870
- EHMT2 (euchromatic histone lysine methyltransferase 2): ExTRI2 (0 up, 2 down); PMID 31495082
- TFAM (transcription factor A, mitochondrial): ExTRI2; PMID 28973648
- PCSK9 (proprotein convertase subtilisin/kexin type 9): ExTRI2; PMID 33614337
- APP (amyloid beta precursor protein): ExTRI2 (1 up, 2 down); PMID 27372638, 37488092, 32700357, 35830807
- TUBB3 (tubulin beta 3 class III): ExTRI2; PMID 30210566
- BUB1B (BUB1 mitotic checkpoint serine/threonine kinase B): ExTRI2 (2 up, 3 down); PMID 24825348, 25285631
- TPPP (tubulin polymerization promoting protein): ExTRI2; PMID 33556638
- FBXO32 (F-box protein 32): ExTRI2; PMID 35636510
- KLF4 (KLF transcription factor 4): ExTRI2; PMID 35669651
- ME1 (malic enzyme 1): ExTRI2; PMID 37580952
- MMP13 (matrix metallopeptidase 13): ExTRI2; PMID 27697532, 24211200
- LRG1 (leucine rich alpha-2-glycoprotein 1): ExTRI2; PMID 37188819
- NLRP3 (NLR family pyrin domain containing 3): ExTRI2 (1 up, 2 down); PMID 35766262, 35900429, 32032542
- CKM (creatine kinase, M-type): ExTRI2; PMID 33554956
- CDKN2B (cyclin dependent kinase inhibitor 2B): ExTRI2; PMID 37783815
- NFE2L2 (NFE2 like bZIP transcription factor 2): ExTRI2 (3 up, 3 down); PMID 27264719, 35071051, 33897435, 32063085, 37728319, 36747794
- PFKP (phosphofructokinase, platelet): ExTRI2; PMID 36865524
- PPARG (peroxisome proliferator activated receptor gamma): ExTRI2; PMID 19037106, 30641770
- FZD1 (frizzled class receptor 1): ExTRI2 (0 up, 5 down); PMID 35296808
- KRT15 (keratin 15): ExTRI2 (0 up, 2 down); PMID 24438005, 24814870
- AQP4 (aquaporin 4): ExTRI2 (0 up, 2 down); PMID 26546505, 35088218
- CCL2 (C-C motif chemokine ligand 2): ExTRI2 (2 up, 2 down); PMID 25349202, 24211200, 29189925
- PDGFRA (platelet derived growth factor receptor alpha): ExTRI2 (0 up, 5 down); PMID 31020898
- SIRT6 (sirtuin 6): ExTRI2; PMID 26896748
- MLKL (mixed lineage kinase domain like pseudokinase): ExTRI2; PMID 37562606

Targets with no sign in the literature, given a positive sign by the database's default rules (39):
- AXIN2 (axin 2): ExTRI2; PMID 31954883
- BACE1 (beta-secretase 1): ExTRI2; PMID 32700357
- BAG3 (BAG cochaperone 3): ExTRI2; PMID 35066290
- CCNE1 (cyclin E1): ExTRI2; PMID 36289647
- CDK2 (cyclin dependent kinase 2): ExTRI2; PMID 37916830
- CDK9 (cyclin dependent kinase 9): ExTRI2; PMID 23898190
- CTTN (cortactin): ExTRI2; PMID 22089141
- DGAT1 (diacylglycerol O-acyltransferase 1): ExTRI2; PMID 30641770
- EIF5A (eukaryotic translation initiation factor 5A): ExTRI2; PMID 27725455
- EPHB2 (EPH receptor B2): ExTRI2; PMID 31954883
- FBP1 (fructose-bisphosphatase 1): ExTRI2; PMID 35653238
- GAPDH (glyceraldehyde-3-phosphate dehydrogenase): ExTRI2; PMID 28436968
- GCLM (glutamate-cysteine ligase modifier subunit): ExTRI2; PMID 29524841, 29304479
- GPX4 (glutathione peroxidase 4): ExTRI2; PMID 35401208
- GRIA1 (glutamate ionotropic receptor AMPA type subunit 1): ExTRI2; PMID 28185898, 24239129
- GRIA2 (glutamate ionotropic receptor AMPA type subunit 2): ExTRI2; PMID 24239129
- GRIN2A (glutamate ionotropic receptor NMDA type subunit 2A): ExTRI2; PMID 28185898
- GRIN2B (glutamate ionotropic receptor NMDA type subunit 2B): ExTRI2; PMID 28185898
- GRM4 (glutamate metabotropic receptor 4): ExTRI2; PMID 28185898
- IFNG (interferon gamma): ExTRI2; PMID 26135889
- IL17A (interleukin 17A): ExTRI2; PMID 35523941
- KEAP1 (kelch like ECH associated protein 1): ExTRI2; PMID 29524841
- KRT8 (keratin 8): ExTRI2; PMID 23358244
- METTL3 (methyltransferase 3, N6-adenosine-methyltransferase complex catalytic subunit): ExTRI2; PMID 35507004
- MMP1 (matrix metallopeptidase 1): ExTRI2; PMID 27697532
- MOG (myelin oligodendrocyte glycoprotein): ExTRI2; PMID 26373435
- NRF1 (nuclear respiratory factor 1): ExTRI2; PMID 30641770
- PARP1 (poly(ADP-ribose) polymerase 1): ExTRI2; PMID 34555594
- PDP1 (pyruvate dehydrogenase phosphatase catalytic subunit 1): ExTRI2; PMID 31644285
- PIK3R1 (phosphoinositide-3-kinase regulatory subunit 1): ExTRI2; PMID 36949517
- PPARA (peroxisome proliferator activated receptor alpha): ExTRI2; PMID 30641770
- PPARGC1A (PPARG coactivator 1 alpha): ExTRI2; PMID 30641770
- RALB (RAS like proto-oncogene B): ExTRI2; PMID 31433161
- RIPK1 (receptor interacting serine/threonine kinase 1): ExTRI2; PMID 23201684
- SIRT1 (sirtuin 1): ExTRI2; PMID 25710929
- SLC17A7 (solute carrier family 17 member 7): ExTRI2; PMID 28185898
- STK11 (serine/threonine kinase 11): ExTRI2; PMID 28947430
- SYP (synaptophysin): ExTRI2; PMID 28185898
- TUBA1A (tubulin alpha 1a): ExTRI2; PMID 27503897

Regulator: SIRT2 (sirtuin 2)
